PTPN7 (Homo sapiens): relations recorded in HumanCyc
These relations were computed from reaction records, so a cited paper may support only one of the underlying steps.

PTPN7 catalyses a step that precedes the step catalysed by SELENOO [PMID 30270044]; TPST1 [PMID 9501187]; TPST2.